TRNA modification in Actinobacillus pleuropneumoniae serotype 3 (strain JL03)

Class: tRNA modification

Member: tRNA-cytidine(32) 2-sulfurtransferase, gene ttcA (APJL_0995), UniProt B0BPR8, EC 2.8.1.-
  cytidine(32) in tRNA + S-sulfanyl-L-cysteinyl-[cysteine desulfurase] + AH2 + ATP => 2-thiocytidine(32) in tRNA + L-cysteinyl-[cysteine desulfurase] + A + AMP + diphosphate + H(+) [RHEA:57048]
  Cofactors: Mg(2+), [4Fe-4S] cluster
  Location: Cytoplasm
  Evidence for the pathway: by sequence model
